Text mining of the figure suggests these Homo sapiens genes: IL6R, JAK2, SOAT1, STAT1, STAT2, STAT3, STAT4, STAT6, STAT5A, STAT5B, PTPN1, MCL1, MYC, VEGFA, VEGFB, VEGFC, VEGFD, PGF

Caption: Figure.
Paper: Cell Death by Gallotannin Is Associated with Inhibition of the JAK/STAT Pathway in Human Colon Cancer Cells. Marwa Houssein, et al. Curr Ther Res Clin Exp. 2020;92:100589. PMC7378856, F16a
Pathway figure: Cell Death by Gallotannin Is Associated with Inhibition of the JAK/STAT Pathway in Human Colon Cancer Cells
